Data on one enzyme class from the literature (BRENDA)
Reaction: 1D-3-O-methyl-chiro-inositol + NADP+ = 2D-5-O-methyl-2,3,5/4,6-pentahydroxycyclohexanone + NADPH + H+

Natural substrates and products:
- 5D-5-O-methyl-chiro-inositol + NADP+ <=> 5D-5-O-methyl-2,3,5/4,6-pentahydroxycyclohexanone + NADPH + H+ (A-site specificity); Trifolium incarnatum [Ruis 1969]

Substrates and products:
- 2,4,6/3,5-pentahydroxycyclohexanone + NADPH -> ? + NADP+; Trifolium incarnatum [Ruis 1969]
- D-2,3,5/4,6-pentahydroxycyclohexanone + NADPH -> ? + NADP+; Trifolium incarnatum [Ruis 1969]
- dihydroxyacetone + NADPH -> propanetriol + NADP+ (low activity); Trifolium incarnatum [Ruis 1969]
- DL-2,3,4,6/5-pentahydroxycyclohexanone + NADPH -> ? + NADP+ (low activity); Trifolium incarnatum [Ruis 1969]
- L-2,3,5/4,6-pentahydroxycyclohexanone + NADPH -> ? + NADP+ (low activity); Trifolium incarnatum [Ruis 1969]
- L-3-O-methyl-2,3,5/4,6-pentahydroxycyclohexanone + NADPH -> ? + NADP+ (low activity); Trifolium incarnatum [Ruis 1969]

Cofactors:
- NADPH; Trifolium incarnatum [Ruis 1969]

Inhibitors (-):
- Cu2+ (21% inhibition at 0.1 mM); Trifolium incarnatum [Ruis 1969]
- Fe2+ (25% inhibition at 0.1 mM); Trifolium incarnatum [Ruis 1969]
- p-chloromercuribenzoate (25% inhibition at 1 mM); Trifolium incarnatum [Ruis 1969]
- Phenylmercurinitrate (15% inhibition at 0.1 mM); Trifolium incarnatum [Ruis 1969]

Source tissue:
- plant (prior to formation of flowers); Trifolium incarnatum [Ruis 1969]

Molecular weight:
- 34000 Da (gel filtration); Trifolium incarnatum [Ruis 1969]

pH optimum:
- 5-9; Trifolium incarnatum [Ruis 1969]

Storage:
- 2°C, 0.01 M phosphate buffer, pH 7.2, little loss of activity within 3 weeks; Trifolium incarnatum [Ruis 1969]

Purification:
- partial; Trifolium incarnatum [Ruis 1969]

Enzyme: EC 1.1.1.142: D-pinitol dehydrogenase.
Class: Oxidoreductases > Acting on the CH-OH group of donors > With NAD+ or NADP+ as acceptor
MetaCyc pathways: cytidine-5'-diphosphate-glycerol biosynthesis; pinitol biosynthesis II
KEGG pathways: Glycerolipid metabolism
Protein:
- Trifolium incarnatum [Ruis 1969]

References:
[Ruis 1969] Ruis, H.; Hoffmann-Ostendorf, O. Enzymic epimerization of sequoyitol to D-pinitol in Trifolium incarnatum (1969), Eur. J. Biochem., 7, 442-448.